One subsystem of iEcDH1_1363, a genome-scale metabolic model of Escherichia coli DH1: 26 reactions and 22 genes.
The model file names no subsystems; reactions are grouped by the subsystem or pathway that their identifiers have in BiGG, VMH, KEGG or MetaCyc, so a group may be only a fragment of its pathway.

- 5-amino-1-(5-phospho-D-ribosyl)imidazole-4-carboxylate <=> 5-phosphoribosyl-5-carboxyaminoimidazole in the cytosol. Phosphoribosylaminoimidazole carboxylase (mutase rxn) (EC 5.4.99.18), encoded by EcDH1_3090.
- L-Aspartate + Carbamoyl phosphate => N-Carbamoyl-L-aspartate + H+ + Phosphate in the cytosol. Aspartate carbamoyltransferase (EC 2.1.3.2), encoded by (EcDH1_3750 and EcDH1_3749) or EcDH1_3749.
- (S)-Dihydroorotate + H2O <=> N-Carbamoyl-L-aspartate + H+ in the cytosol. Dihydroorotase (EC 3.5.2.3), encoded by EcDH1_2584.
- ATP + L-Glutamine + H2O + UTP => ADP + CTP + L-Glutamate + 2 H+ + Phosphate in the cytosol. CTP synthase (glutamine) (EC 6.3.4.2), encoded by EcDH1_0908.
- (S)-Dihydroorotate + Ubiquinone-8 => Orotate + Ubiquinol-8 in the cytosol. Dihydoorotic acid dehydrogenase (quinone8), encoded by EcDH1_2698.
- Orotidine 5'-phosphate + Diphosphate <=> Orotate + 5-Phospho-alpha-D-ribose 1-diphosphate in the cytosol. Orotate phosphoribosyltransferase (EC 2.4.2.10), encoded by EcDH1_0063.
- L-Glutamine + H2O + 5-Phospho-alpha-D-ribose 1-diphosphate => L-Glutamate + Diphosphate + 5-Phospho-beta-D-ribosylamine in the cytosol. Glutamine phosphoribosyldiphosphate amidotransferase (EC 2.4.2.14), encoded by EcDH1_1344.
- ATP + Glycine + 5-Phospho-beta-D-ribosylamine <=> ADP + N1-(5-Phospho-D-ribosyl)glycinamide + H+ + Phosphate in the cytosol. Phosphoribosylglycinamide synthase (EC 6.3.4.13), encoded by EcDH1_3988.
- 10-Formyltetrahydrofolate + N1-(5-Phospho-D-ribosyl)glycinamide <=> N2-Formyl-N1-(5-phospho-D-ribosyl)glycinamide + H+ + 5,6,7,8-Tetrahydrofolate in the cytosol. Phosphoribosylglycinamide formyltransferase (EC 2.1.2.2), encoded by EcDH1_1169.
- ATP + N2-Formyl-N1-(5-phospho-D-ribosyl)glycinamide + L-Glutamine + H2O => ADP + 2-(Formamido)-N1-(5-phospho-D-ribosyl)acetamidine + L-Glutamate + H+ + Phosphate in the cytosol. Phosphoribosylformylglycinamidine synthase (EC 6.3.5.3), encoded by EcDH1_1111.
- ATP + 2-(Formamido)-N1-(5-phospho-D-ribosyl)acetamidine => ADP + 5-amino-1-(5-phospho-D-ribosyl)imidazole + 2 H+ + Phosphate in the cytosol. Phosphoribosylaminoimidazole synthase (EC 6.3.3.1), encoded by EcDH1_1170.
- 5-amino-1-(5-phospho-D-ribosyl)imidazole + ATP + Bicarbonate => 5-phosphoribosyl-5-carboxyaminoimidazole + ADP + H+ + Phosphate in the cytosol. Phosphoribosylaminoimidazole carboxylase (EC 6.3.4.18), encoded by EcDH1_3091.
- 10-Formyltetrahydrofolate + 5-Amino-1-(5-Phospho-D-ribosyl)imidazole-4-carboxamide <=> 5-Formamido-1-(5-phospho-D-ribosyl)imidazole-4-carboxamide + 5,6,7,8-Tetrahydrofolate in the cytosol. Phosphoribosylaminoimidazolecarboxamide formyltransferase (EC 2.1.2.3), encoded by EcDH1_3987.
- H2O + IMP <=> 5-Formamido-1-(5-phospho-D-ribosyl)imidazole-4-carboxamide in the cytosol. IMP cyclohydrolase (EC 2.1.2.3, 3.5.4.10), encoded by EcDH1_3987.
- ATP + Formate + N1-(5-Phospho-D-ribosyl)glycinamide => ADP + N2-Formyl-N1-(5-phospho-D-ribosyl)glycinamide + H+ + Phosphate in the cytosol. GAR transformylase-T (EC 2.1.2.-), encoded by EcDH1_1792.
- (S)-Dihydroorotate + Menaquinone 8 => Menaquinol 8 + Orotate in the cytosol. Dihydroorotic acid (menaquinone-8), encoded by EcDH1_2698.
- H+ + Orotidine 5'-phosphate => CO2 + UMP in the cytosol. Orotidine-5'-phosphate decarboxylase (EC 4.1.1.23), encoded by EcDH1_2366.
- 5-amino-1-(5-phospho-D-ribosyl)imidazole-4-carboxylate + L-Aspartate + ATP => (S)-2-[5-Amino-1-(5-phospho-D-ribosyl)imidazole-4-carboxamido]succinate + ADP + H+ + Phosphate in the cytosol. Phosphoribosylaminoimidazolesuccinocarboxamide synthase (EC 6.3.2.6), encoded by EcDH1_1193.
- (S)-2-[5-Amino-1-(5-phospho-D-ribosyl)imidazole-4-carboxamido]succinate <=> 5-Amino-1-(5-Phospho-D-ribosyl)imidazole-4-carboxamide + Fumarate in the cytosol. Adenylosuccinate lyase (EC 4.3.2.2), encoded by EcDH1_2516.
- N6-(1,2-Dicarboxyethyl)-AMP <=> AMP + Fumarate in the cytosol. Adenylsuccinate lyase (EC 4.3.2.2), encoded by EcDH1_2516.
- (S)-Dihydroorotate + Fumarate => Orotate + Succinate in the cytosol. Fumarate dependent DHORD (EC 1.3.98.1), no gene assigned.
- 5-amino-1-(5-phospho-D-ribosyl)imidazole-4-carboxylate + L-Aspartate + ATP <=> (S)-2-[5-Amino-1-(5-phospho-D-ribosyl)imidazole-4-carboxamido]succinate + ADP + H+ + Phosphate in the cytosol. Phosphoribosylaminoimidazolesuccinocarboxamide synthase (EC 6.3.2.6), encoded by EcDH1_1193.
- L-Aspartate + GTP + IMP => N6-(1,2-Dicarboxyethyl)-AMP + GDP + 2 H+ + Phosphate in the cytosol. Adenylosuccinate synthase (EC 6.3.4.4), encoded by EcDH1_3816.
- GMP + 2 H+ + NADPH => IMP + NADP+ + Ammonium in the cytosol. GMP reductase (EC 1.7.1.7), encoded by EcDH1_3497.
- H2O + IMP + NAD+ => H+ + NADH + Xanthosine 5'-phosphate in the cytosol. IMP dehydrogenase (EC 1.1.1.205), encoded by EcDH1_1160.
- ATP + L-Glutamine + H2O + Xanthosine 5'-phosphate => AMP + L-Glutamate + GMP + 2 H+ + Diphosphate in the cytosol. GMP synthase (EC 6.3.5.2), encoded by EcDH1_1161.

Subsystem: Purine and Pyrimidine Biosynthesis